Kinetic measurements of one enzymatic reaction
Arabidopsis thaliana: homomethionine N-monooxygenase (EC 1.14.14.42), CYP79F1 (Q949U1). Source: CYP79F1 and CYP79F2 have distinct functions in the biosynthesis of aliphatic glucosinolates in Arabidopsis (PMID 12609033).
  forward direction; cofactor Heme; recombinant; pH 7.5, 25 °C; Km(Pentahomomethionine) 0.000216 ± 5.9e-05 M
Arabidopsis thaliana: homomethionine N-monooxygenase (EC 1.14.14.42), CYP79F2 (Q9FUY7). Source: CYP79F1 and CYP79F2 have distinct functions in the biosynthesis of aliphatic glucosinolates in Arabidopsis (PMID 12609033).
  forward direction; cofactor Heme; recombinant; pH 7.5, 25 °C; Km(Pentahomomethionine) 0.000374 ± 2.8e-05 M

Reaction: 2 O2 + Pentahomomethionine <-> 3 H2O + CO2 + 8-Methylthiooctanaldoxime (SABIO-RK)
MetaNetX Reaction: MNXR172679